RIF2 (SGD:S000004445)
Organism: Saccharomyces cerevisiae S288C
Type: Gene Ontology causal activity model

Annotated activities:
- RIF2 acts in telomere maintenance via telomerase [PMID 9087429]
- RIF2 acts in telomere capping [PMID 20523746]
- RIF2 has telomeric repeat DNA binding [PMID 17656141]
Other statements:
- RIF2 (located in chromosome, telomeric region) [PMID 9710643]
- RIF2 (part of shelterin complex) [PMID 23746845]